Curated chemical-gene interactions, Comparative Toxicogenomics Database
Organism: Homo sapiens

Interactions in context:
- the compound binds to and results in increased activity of HTR4 protein (PMID 11020291)

Compound: 2-piperidinoethyl 4-amino-5-chloro-2-methoxybenzoate (MeSH C117947)
